Caption: Synopsis of the altered signaling in CRP4 null VSMCs and vessels. Lack of CRP4 leads to discrete changes in total protein levels of NO-GCβ1, cGKI, and MYPT1 and it causes alteration in the phosphorylation status of pVASP (Ser-239), pMYPT1 (Thr-696) and pMLC (Ser-19), which promotes the Ca2+ desensitization of the contractile apparatus independently from the actual (Ca2+)i concentration. Combined, these effects are indicative for a disinhibited activity of the NO-GC/cGKI pathway. This results in an improved vascular relaxation and lower BP in mice globally lacking CRP4 (further explanations are given in the main text).
Paper: Cyclic GMP-Dependent Regulation of Vascular Tone and Blood Pressure Involves Cysteine-Rich LIM-Only Protein 4 (CRP4). Natalie Längst, et al. Int J Mol Sci. 2021 Sep;22(18):9925. PMC8466836, F5
Pathway figure: Cyclic GMP-Dependent Regulation of Vascular Tone and Blood Pressure Involves Cysteine-Rich LIM-Only Protein 4 (CRP4)
